Glycine biosynthesis in Gillisella ampelina (strain ATCC BAA-846 / DSM 112012 / S4) (Agrobacterium vitis)

Class: Amino-acid biosynthesis

Sub-pathway: glycine from L-serine
Step 1 of 1: Serine hydroxymethyltransferase, gene glyA (Avi_1610), UniProt B9JV74, EC 2.1.2.1
  (6R)-5,10-methylene-5,6,7,8-tetrahydrofolate + glycine + H2O = (6S)-5,6,7,8-tetrahydrofolate + L-serine [RHEA:15481]
  Cofactors: pyridoxal 5'-phosphate
  Location: Cytoplasm
  Evidence for the pathway: by sequence model
